MNXR177077: RXN-8113.c

Reaction: 2,4-substituted-furan phosphate (MNXM468736) + H2O (WATER) = phosphate-ester-of-dihydrofuran (MNXM589178)
Mass and charge balanced.

The same reaction in each source database:
- ModelSEED rxn24622 (RXN-8113.c): phosphate-ester-of-dihydrofuran = H2O + 2,4-substituted-furan phosphate
